Purine nucleotide biosynthesis in Salmonella enteritidis PT4 (strain P125109)

Class: Purine metabolism

Regulator: HTH-type transcriptional repressor PurR, gene purR (SEN1617), UniProt B5QV29
  Function: Is the main repressor of the genes involved in the de novo synthesis of purine nucleotides, regulating purB, purC, purEK, purF, purHD, purL, purMN and guaBA expression. PurR is allosterically activated to bind its cognate DNA by binding the purine corepressors, hypoxanthine or guanine, thereby effecting transcription repression.
